AMP biosynthesis via salvage pathway in Cyanothece sp. (strain PCC 7425 / ATCC 29141)

Class: Purine metabolism

Sub-pathway: AMP from ADP
Step 1 of 1: Adenylate kinase, gene adk (Cyan7425_1311), UniProt B8HMS3, EC 2.7.4.3
  AMP + ATP = 2 ADP [RHEA:12973]
  Location: Cytoplasm
  Function: Catalyzes the reversible transfer of the terminal phosphate group between ATP and AMP. Plays an important role in cellular energy homeostasis and in adenine nucleotide metabolism.
  Evidence for the pathway: by sequence model

Sub-pathway: AMP from adenine
Step 1 of 1: Adenine phosphoribosyltransferase, gene apt (Cyan7425_1819), UniProt B8HS80, EC 2.4.2.7
  AMP + diphosphate = 5-phospho-alpha-D-ribose 1-diphosphate + adenine [RHEA:16609]
  Location: Cytoplasm
  Function: Catalyzes a salvage reaction resulting in the formation of AMP, that is energically less costly than de novo synthesis.
  Evidence for the pathway: by sequence model
